dTDP-β-L-evernitrose biosynthesis

Source: MetaCyc pathway diagram

Processes:
1. SAM + dTDP-β-L-4-epi-vancosamine => dTDP-β-L-evernosamine + SAH + H+
2. dTDP-β-L-evernosamine + NADPH + O2 => H2O + dTDP-N-hydroxy-β-L-evernosamine + NADP+
   catalysed by: EvdC
3. H+ + NADPH + O2 + dTDP-N-hydroxy-β-L-evernosamine => NADP+ + 2 H2O + dTDP-2,3,6-trideoxy-3-C-methyl-4-O-methyl-3-nitroso-β-L-arabino-hexopyranose
   catalysed by: EvdC
4. O2 + A(H2) + dTDP-2,3,6-trideoxy-3-C-methyl-4-O-methyl-3-nitroso-β-L-arabino-hexopyranose => A + dTDP-β-L-evernitrose + H2O

Identifier: PWY-7439
